Heart development enabled by thraa and throb Drer
GO-CAM causal activity model. Organism: Danio rerio.
Gene products: thraa, thrab

Activities:
1. activity of thraa [mutant phenotype: PMID 32762296]
   is causally upstream of or within heart development [mutant phenotype: PMID 32762296]

2. activity of thraa [mutant phenotype: PMID 32762296]
   is causally upstream of or within positive regulation of sarcomere organization [mutant phenotype: PMID 32762296]

3. activity of thrab [mutant phenotype: PMID 32762296]
   is causally upstream of or within heart development [mutant phenotype: PMID 32762296]

4. activity of thrab [mutant phenotype: PMID 32762296]
   is causally upstream of or within positive regulation of sarcomere organization [mutant phenotype: PMID 32762296]